# Chlormadinone acetate and mestranol
KEGG drug D04464
Also called: Lutedion (TN)

Properties:
- Component: Chlormadinone acetate, Mestranol

Efficacy:
- Menstruation disorder agent

Classification:
- Anatomical Therapeutic Chemical (ATC) classification > G GENITO URINARY SYSTEM AND SEX HORMONES > G03 SEX HORMONES AND MODULATORS OF THE GENITAL SYSTEM > G03A HORMONAL CONTRACEPTIVES FOR SYSTEMIC USE > G03AA Progestogens and estrogens, fixed combinations > G03AA15 Chlormadinone and ethinylestradiol
- Anatomical Therapeutic Chemical (ATC) classification > G GENITO URINARY SYSTEM AND SEX HORMONES > G03 SEX HORMONES AND MODULATORS OF THE GENITAL SYSTEM > G03F PROGESTOGENS AND ESTROGENS IN COMBINATION > G03FB Progestogens and estrogens, sequential preparations > G03FB03 Chlormadinone and estrogen

Comment:
- Combination of estrogen and progestin
- ATC code: G03AA15 G03FB03

Cross-references:
- PubChem: 17398117
